Regulon: YrdX regulon
Species: Burkholderia xenovorans LB400
Database: RegPrecise 3
Regulator family: GntR/MocR
Regulator locus tag: Bxe_A1406
Regulog: YrdX - Burkholderia
Regulator type: Transcription factor
Size: 6 genes in 1 operons
Method: comparative genomics reconstruction; positions are relative to the first gene's start codon

Regulated operons:
- PF02635-COG388-COG2516-COG3153-COG2144-COG438 (RfaG). Sites: GTTGAAAA-(3)-GTTGATCG at -331 (score 6); ATTGATTG-(3)-ATTGATCG at -121 (score 7.1); ATGGCACG-(3)-GTTGCATT at -84 (score 6.2). Genes: PF02635 (Bxe_A1407): probable GTP cyclohydrolase II/ATPase/Sulphur relay, DsrE/F-like protein; COG388 (Bxe_A1408): Nitrilase/cyanide hydratase and apolipoprotein N-acyltransferase (EC 3.5.5.7); COG2516 (Bxe_A1409): Biotin synthase-related radical SAM domain protein; COG3153 (Bxe_A1410): GCN5-related N-acetyltransferase; COG2144 (Bxe_A1411): AIR synthase related protein/Selenophosphate synthetase-related; COG438 (RfaG) (Bxe_A1412): Glycosyltransferase.
